# (+)-copalyl-diphosphate diphosphate-lyase (pimaradiene-forming)
KEGG reaction R06299

Equation
Copalyl diphosphate <=> Pimaradiene + Diphosphate

Compounds
- Diphosphate (C00013, H4P2O7)
- Pimaradiene (C06086, C20H32)
- Copalyl diphosphate (C11901, C20H36O7P2)

Substrate-product pairs
- Pimaradiene / Copalyl diphosphate (RC01494)

Pathways
- Diterpenoid biosynthesis (map00904)
- Biosynthesis of secondary metabolites (map01110)

Enzymes
- pimaradiene synthase (EC 4.2.3.147)

Orthologs
- pimaradiene synthase (PIM1, K20515)

Cross-references
- RHEA: 42987
